DUOX1 (Homo sapiens): relations recorded in HumanCyc
Pathway Commons derived these pairs by rule from the database's reactions. Any PMIDs belong to those reactions, and may not test the pair.

DUOX1 catalyses a step that follows the step catalysed by DNM1; DNM1L; DNM2; DNM3; LHPP; LSG1; MTG1; NADK [PMID 11594753, 15677770, 15972824]; NAXD [PMID 21994945]; NNT [PMID 10673423]; NTPCR [PMID 17291528]; PPA1 [PMID 10542310, 15533045, 15677770, 15972824]; PPA2; PRUNE1.
DUOX1 catalyses a step that precedes the step catalysed by CAT [PMID 1657986, 10666617, 12054464, 12872997, 15677770, 15972824]; EPX [PMID 10464338, 15677770, 15972824]; GPX1 [PMID 5549561, 8204670]; GPX2 [PMID 8428933, 15677770, 15802613, 15972824, 17015272, 17015273]; GPX3 [PMID 3619451, 3668526, 3693360, 9639555, 11514595, 15972824 and 2 more]; GPX5 [PMID 3619451, 3693360, 9639555, 11514595, 15972824, 18936159 and 1 more]; GPX6 [PMID 3619451, 3693360, 9639555, 11514595, 15972824, 18936159 and 1 more]; GPX7 [PMID 22157330]; GPX8; LPO [PMID 265188, 348097, 352945, 396883, 3349029, 8120219 and 19 more]; PRDX1; PRDX2; PXDN [PMID 11514595, 15951440, 15972824, 19729652, 22842973, 22976969 and 2 more]; PXDNL; TPO [PMID 67547, 1722671, 11514595, 15972824].
DUOX1 controls consumption of NAD(P)H; dioxygen [PMID 11514595, 15677770, 15972824]; hydron [PMID 11514595, 15972824].
DUOX1 controls production of hydrogen peroxide [PMID 11514595, 15677770, 15972824].